Reaction: formate (MNXM39) + NADP(+) (MNXM5) + estrone (MNXM734122) + H2O (WATER) = 19-oxo-androst-4-ene-3,17-dione (MNXM733932) + O2 (MNXM735438) + NADPH (MNXM738702)
Mass and charge balanced.
Compounds:
- formate (MNXM39; chebi:15740), CHO2, charge -1, SMILES [H]C(=O)[O-]
- NADP(+) (MNXM5; chebi:58349), C21H25N7O17P3, charge -3, SMILES NC(=O)C1=CC=C[N+]([C@@H]2O[C@H](COP(=O)([O-])OP(=O)([O-])OC[C@H]3O[C@@H](N4C=NC5=C4N=CN=C5N)[C@H](OP(=O)([O-])[O-])[C@@H]3O)[C@@H](O)[C@H]2O)=C1
- estrone (MNXM734122; chebi:17263), C18H22O2, charge 0, SMILES C[C@]12CC[C@@H]3C4=C(C=C(O)C=C4)CC[C@H]3[C@@H]1CCC2=O
- H2O (WATER; mnx:WATER), H2O, charge 0, SMILES [H]O[H]
- 19-oxo-androst-4-ene-3,17-dione (MNXM733932; chebi:799), C19H24O3, charge 0, SMILES C[C@]12CC[C@H]3[C@@H](CCC4=CC(=O)CC[C@@]43C=O)[C@@H]1CCC2=O
- O2 (MNXM735438; chebi:15379), O2, charge 0, SMILES O=O
- NADPH (MNXM738702; chebi:57783), C21H26N7O17P3, charge -4, SMILES NC(=O)C1=CN([C@@H]2O[C@H](COP(=O)([O-])OP(=O)([O-])OC[C@H]3O[C@@H](N4C=NC5=C4N=CN=C5N)[C@H](OP(=O)([O-])[O-])[C@@H]3O)[C@@H](O)[C@H]2O)C=CC1

The same reaction in each source database:
- ModelSEED: H2O + NADP + Formate + Estrone = NADPH + O2 + 19-Oxoandrostendione

Names: omega-3 fatty acid desaturase, chloroplast (FAD7) (FADD); R_R02351_c; omega-3 fatty acid desaturase(FAD7) (FADD); unspecific monooxygenase
EC numbers: 1.14.14.1 (unspecific monooxygenase)
Source identifiers: ModelSEED rxn01691
MetaNetX MNXR134312
